A drug

## Properties
Formula: C8H10O
Exact mass: 122.0732
Mol weight: 122.16

## Efficacy
Antibacterial

The drug described above: Phenylethyl alcohol (USP)
KEGG drug D00192

## Comment
Same as: C05853

## Cross-references
CAS: 60-12-8
PubChem: 7847260
ChEBI: 49000
PDB-CCD: PEL[PDBj]
LigandBox: D00192
NIKKAJI: J1.924K
